Pathway figure: Updated roles of cGAS-STING signaling in autoimmune diseases
Paper: Updated roles of cGAS-STING signaling in autoimmune diseases. Ya Liu, et al. Front Immunol. 2023;14:1254915. PMC10538533, F1
Possible Homo sapiens genes, matched automatically to the figure's text: CGAS, XM, IRF3

Caption: Three stages of signal transmission process of the cGAS-STING signaling pathway: perception of double-stranded DNA (dsDNA), intracellular signal transduction, and immune response activation.
